Variant: HRAS overexpression
KEGG variant 3265v1, Homo sapiens
Type: Gain of function
Gene: HRAS  GTPase HRas isoform 1

## Variations
* overexpression

## Networks
* ERK signaling (cancer) (nt06210)
* Bladder cancer (nt06265)
* MAPK signaling (nt06526)

## Diseases
* Bladder cancer (H00022)

## References
* Oxford G and Theodorescu D. The role of Ras superfamily proteins in bladder cancer progression. J Urol 170:1987-93 (2003) PMID:14532839
